A lipid-related gene of Rattus norvegicus (LIPID MAPS Proteome Database).

Summary: intracellular lipid-binding protein; mediates fatty acid trafficking during lipolysis [RGD, Feb 2006]
Similarity: Belongs to the calycin superfamily. Fatty-acid binding protein (FABP) family
KEGG pathways: PPAR signaling pathway
Reactome pathways: Developmental Biology; Hormone-sensitive lipase (HSL)-mediated triacylglycerol hydrolysis; Lipid digestion, mobilization, and transport; Metabolism; Metabolism of lipids and lipoproteins; Transcriptional regulation of white adipocyte differentiation
GO function: lipid binding (IEA); transporter activity (IEA)
Domains: Calycin; Calycin-like; Cytosolic fatty-acid binding; Lipocalin/cytosolic fatty-acid binding domain

The entry described above is Fabp4, fatty acid binding protein 4, adipocyte (Rattus norvegicus).